Organism: Polypterus ornatipinnis (Ornate bichir)

Member: Cytochrome c oxidase subunit 1, gene mt-co1, UniProt Q95911, EC 7.1.1.9
  4 Fe(II)-[cytochrome c] + O2 + 8 H(+)(in) => 4 Fe(III)-[cytochrome c] + 2 H2O + 4 H(+)(out) [RHEA:11436]
  Cofactors: heme, Cu cation
  Location: Mitochondrion inner membrane; Multi-pass membrane protein
  Evidence for the pathway: by similarity

Pathway: oxidative phosphorylation (energy metabolism) in Polypterus ornatipinnis (Ornate bichir).
